chloroacetic acid
Mus musculus, Comparative Toxicogenomics Database, MeSH C006972

Chloroacetic acid results in increased expression of protein:
- Atf4, Capn1, Capn2, Ddit3, Hsp90b1, Hspa5 (PMID 25451595)

Chloroacetic acid results in decreased expression of mRNA:
- Bcl2, Mcl1 (PMID 23103613)
- G6pc1, Pygl (PMID 28189721)
- Gk (PMID 28960355)
- Igf1 (PMID 31520740)

Chloroacetic acid results in increased expression of mRNA:
- Ddit3, Hsp90b1, Hspa5 (PMID 25451595)
- Bax (PMID 23103613)
- Mir451a (PMID 28960355)

Chloroacetic acid results in increased cleavage of protein:
- Atf6, Casp3 (PMID 25451595)
- Casp9, Parp1 (PMID 23103613)

Chloroacetic acid results in increased phosphorylation of protein:
- Eif2a, Eif2ak3, Ern1 (PMID 25451595)

Chloroacetic acid results in decreased expression of protein:
- G6pc1, Pygl (PMID 28189721)
- Igf1 (PMID 31520740)

Chloroacetic acid results in increased expression of mRNA alternative form:
- Xbp1 (PMID 25451595)

Chloroacetic acid results in increased expression of protein alternative form:
- Xbp1 (PMID 25451595)

Interactions in context:
- Acetylcysteine inhibits the reaction [chloroacetic acid results in increased expression of ATF4 protein] (PMID 25451595)
- Acetylcysteine inhibits the reaction [chloroacetic acid results in increased cleavage of ATF6 protein] (PMID 25451595)
- SB 203580 inhibits the reaction [chloroacetic acid results in increased expression of BAX mRNA] (PMID 23103613)
- SB 203580 inhibits the reaction [chloroacetic acid results in decreased expression of BCL2 mRNA] (PMID 23103613)
- Acetylcysteine inhibits the reaction [chloroacetic acid results in increased expression of CAPN1 protein] (PMID 25451595)
- Acetylcysteine inhibits the reaction [chloroacetic acid results in increased expression of CAPN2 protein] (PMID 25451595)
- Acetylcysteine inhibits the reaction [chloroacetic acid results in increased cleavage of and results in increased activity of CASP12 protein] (PMID 25451595)
- chloroacetic acid results in increased cleavage of and results in increased activity of CASP12 protein (PMID 25451595)
- HSP90B1 protein promotes the reaction [chloroacetic acid results in increased cleavage of and results in increased activity of CASP12 protein] (PMID 25451595)
- HSPA5 protein promotes the reaction [chloroacetic acid results in increased cleavage of and results in increased activity of CASP12 protein] (PMID 25451595)
- chloroacetic acid results in increased cleavage of and results in increased activity of CASP3 protein (PMID 23103613)
- HSP90B1 protein promotes the reaction [chloroacetic acid results in increased cleavage of CASP3 protein] (PMID 25451595)
- HSPA5 protein promotes the reaction [chloroacetic acid results in increased cleavage of CASP3 protein] (PMID 25451595)
- SB 203580 inhibits the reaction [chloroacetic acid results in increased activity of CASP3 protein] (PMID 23103613)
- chloroacetic acid results in increased cleavage of and results in increased activity of CASP7 protein (PMID 23103613)
- SB 203580 inhibits the reaction [chloroacetic acid results in increased activity of CASP7 protein] (PMID 23103613)
- Acetylcysteine inhibits the reaction [chloroacetic acid results in increased expression of DDIT3 protein] (PMID 25451595)
- Acetylcysteine inhibits the reaction [chloroacetic acid results in increased phosphorylation of EIF2A protein] (PMID 25451595)
- Acetylcysteine inhibits the reaction [chloroacetic acid results in increased phosphorylation of EIF2AK3 protein] (PMID 25451595)
- Acetylcysteine inhibits the reaction [chloroacetic acid results in increased phosphorylation of ERN1 protein] (PMID 25451595)
- [ethylene dichloride metabolite results in increased abundance of chloroacetic acid] which results in decreased expression of GK mRNA (PMID 28960355)
- Acetylcysteine inhibits the reaction [chloroacetic acid results in increased expression of HSP90B1 protein] (PMID 25451595)
- Acetylcysteine inhibits the reaction [chloroacetic acid results in increased expression of HSPA5 protein] (PMID 25451595)
- [ethylene dichloride metabolite results in increased abundance of chloroacetic acid] which results in increased expression of MIR451A mRNA (PMID 28960355)
- Acetylcysteine inhibits the reaction [chloroacetic acid results in increased expression of XBP1 protein alternative form] (PMID 25451595)

Effects on cell and tissue processes:
- chloroacetic acid results in increased apoptotic process, in Hepatocytes, Cell Line (PMID 31520740)
- IGF1 protein inhibits the reaction [chloroacetic acid results in increased apoptotic process], in Hepatocytes, Cell Line (PMID 31520740)
- MIR451A mRNA promotes the reaction [chloroacetic acid results in increased apoptotic process], in Hepatocytes, Cell Line (PMID 31520740)
- chloroacetic acid inhibits the reaction [Glycerol results in increased gluconeogenesis], in Liver, Cell Line (PMID 28960355)
- [ethylene dichloride metabolite results in increased abundance of chloroacetic acid] inhibits the reaction [Glycerol results in increased gluconeogenesis], in Liver, Cell Line (PMID 28960355)
- chloroacetic acid results in increased glycerol biosynthetic process, in Liver, Cell Line (PMID 28960355)
- chloroacetic acid results in increased glycogen biosynthetic process, in Liver, Cell Line (PMID 28189721)
- Acetylcysteine inhibits the reaction [chloroacetic acid results in increased lipid oxidation], in Neurons, Cell Line, Tumor (PMID 25451595)
- chloroacetic acid results in increased lipid oxidation, in Neurons, Cell Line, Tumor (PMID 25451595)
- chloroacetic acid results in increased neuron intrinsic apoptotic signaling pathway in response to endoplasmic reticulum stress, in Neurons, Cell Line, Tumor (PMID 25451595)
- chloroacetic acid results in increased positive regulation of apoptotic process, in Neurons, Cell Line, Tumor (PMID 25451595)
- HSP90B1 protein promotes the reaction [chloroacetic acid results in increased positive regulation of apoptotic process], in Neurons, Cell Line, Tumor (PMID 25451595)
- HSPA5 protein promotes the reaction [chloroacetic acid results in increased positive regulation of apoptotic process], in Neurons, Cell Line, Tumor (PMID 25451595)
